ST 1481
Homo sapiens, Comparative Toxicogenomics Database, MeSH C433984

ST 1481 affects the activity of protein:
- TP53 (PMID 35435491)

Interactions in context:
- ST 1481 inhibits the reaction [Metribolone results in increased activity of AR protein] (PMID 30818834)
- ST 1481 inhibits the reaction [Estradiol results in increased activity of ESR1 protein] (PMID 30818834)
- ST 1481 inhibits the reaction [Estradiol results in increased activity of ESR2 protein] (PMID 30818834)
- ST 1481 inhibits the reaction [PPARGC1A protein results in increased activity of ESRRA protein] (PMID 30818834)
- ST 1481 inhibits the reaction [XCT790 results in decreased activity of ESRRA protein] (PMID 30818834)
- ST 1481 inhibits the reaction [Chenodeoxycholic Acid results in increased activity of NR1H4 protein] (PMID 30818834)
- ST 1481 inhibits the reaction [pregna-4,17-diene-3,16-dione results in decreased activity of NR1H4 protein] (PMID 25257666)
- ST 1481 inhibits the reaction [6-(4-chlorophenyl)imidazo(2,1-b)(1,3)thiazole-5-carbaldehyde O-(3,4-dichlorobenzyl)oxime results in increased activity of NR1I3 protein] (PMID 30818834)
- ST 1481 inhibits the reaction [Promegestone results in increased activity of PGR protein] (PMID 30818834)
